Pathway: 3-deoxy-D-manno-octulosonate biosynthesis
Organism: Serratia proteamaculans (strain 568)

Class: Carbohydrate biosynthesis

Sub-pathway: 3-deoxy-D-manno-octulosonate from D-ribulose 5-phosphate
Step 2 of 3: 2-dehydro-3-deoxyphosphooctonate aldolase, gene kdsA (Spro_1994), UniProt A8GDA7, EC 2.5.1.55
  D-arabinose 5-phosphate + phosphoenolpyruvate + H2O = 3-deoxy-alpha-D-manno-2-octulosonate-8-phosphate + phosphate [RHEA:14053]
  Location: Cytoplasm
  Evidence for the pathway: by sequence model
